Drug: Propranolol hydrochloride and hydrochlorothiazide
KEGG drug D10274
Also called: Inderide (TN); Propranolol hydrochloride and hydrochlorothiazide (TN)

## Properties
Component: Propranolol hydrochloride, Hydrochlorothiazide

## Efficacy
Antihypertensive

## Diseases
Hypertension

## Classification
Anatomical Therapeutic Chemical (ATC) classification > C CARDIOVASCULAR SYSTEM > C07 BETA BLOCKING AGENTS > C07B BETA BLOCKING AGENTS AND THIAZIDES > C07BA Beta blocking agents, non-selective, and thiazides > C07BA05 Propranolol and thiazides
USP drug classification > Cardiovascular Agents > Cardiovascular Agents, Combinations > Hydrochlorothiazide/ Propranolol Hydrochloride

## Comment
ATC code: C07BA05

## Cross-references
PubChem: 163312305
